Proposed biosynthetic pathway for tabtoxin
Chemical and Metabolic Aspects of Antimetabolite Toxins Produced by Pseudomonas syringae Pathovars. Eva Arrebola, et al. Toxins (Basel). 2011 Sep;3(9):1089-1110. PMC3202874, F3

Proposed biosynthetic pathway for tabtoxin. DapA dihydropicolineate synthase, DapB dihydropicolineate reductase, TblS putative β-lactam synthetase, TblC putative clavaminic acid synthase, TblD putative GNAT acyltransferase, TblE + TblF putative membrane protein, forming a functional pair with a D-Ala-D-Ala ligase, TabP zinc-dependent metallopeptidase. The figure has been adapted from Gross and Loper 2009 [].
